Automatic matches of the figure's words to Homo sapiens gene names (unchecked): SIRT1, BDNF, STAT3, ARC, EGR1

Caption: C-Fos, ARC, EGR-1 expression during exercise: physical exercise triggers physiological changes in the body by myokine expression in the muscles. Activation of membrane receptors in the brain: the neurotransmitters released bind to specific receptors in the brain, including in the hippocampus. This activation causes a cascade of intracellular events. Opening signaling pathways: the binding of neurotransmitters to their receptors initiates signaling pathways within hippocampal neurons. The cyclic adenosine monophosphate (cAMP) pathway is involved, CaMkII/IV. The cAMP pathway: activation of the cAMP pathway triggers a cascade of intracellular reactions, activating protein kinase A (PKA). PKA is an enzyme that phosphorylates and activates other proteins in gene expression. Once activated, PKA translocates to the nucleus of hippocampal neurons, where it phosphorylates and activates transcription factors such as CREB. Gene expression: CREB binds to a specific DNA sequence called the cAMP response element (CRE) in the promoter region of the target gene. This binding initiates a transcription of these genes directly to the start gene (c-Fos, ARC, EGR-1). Exercise stimulates neurotransmitter release, activates signaling pathways, phosphorylates transcription factors, and leads to c-Fos, ARC, and Egr-1 expression in the hippocampus. The activation of this gene indicates increased neural activity, synaptic plasticity, and cognitive benefits associated with exercise.
Paper: Exercise induction at expression immediate early gene (c-Fos, ARC, EGR-1) in the hippocampus: a systematic review. Upik Rahmi, et al. Dement Neuropsychol. 2024;18:e20230015. PMC11019719, F2
Pathway figure: Exercise induction at expression immediate early gene (c-Fos, ARC, EGR-1) in the hippocampus: a systematic review
